Modulation of Adult Leydig Cell Function Subsequent Glucocorticoid Activation in the Fetal Testis
Adverse outcome pathway 66, AOP-Wiki. Short name: Decreased Fetal Testosterone 1

Events in order:
1. Molecular initiating event: Decreased testosterone by the fetal Leydig cells, Increased corticosterone [cellular level]
2. Molecular initiating event: Decreased testosterone by the fetal Leydig cells, Activation by other glucocorticoid receptor agonists [cellular level]
3. Key event: Decreased testosterone by the fetal Leydig cells, Increased COUP-TFII in fetal Leydig cells [cellular level]
4. Key event: Decreased, Chicken Ovalbumin Upstream Promoter Transcription Factor II (COUP-TFII) [cellular level]
5. Key event: Decreased testosterone by the fetal Leydig cells, Dysgenesis of fetal Leydig cells [organ level]
6. Adverse outcome: Decreased sperm quantity / quality in the adult, Decreased fertility [individual level]

Taxa (evidence): Rattus norvegicus (high)
Life stages: Foetal (high), Adult, reproductively mature (moderate)
Sex: Male (high)